Organism: Homo sapiens

Regulation collected from pathway and interaction resources:
1. TNKS (Poly [ADP-ribose] polymerase tankyrase-1) inhibits [this gene product] [ELM, HINT, HPRD, InnateDB, IntAct, Lit-BM-17, SIGNOR; PMID 12080061, 22153077, 10988299, 11739745, 11802774, 11854288, 15133513, 20696165, 26496610, 33961781, 36383218, 9822378, 20811636, 22645305, 23583392, 26186194]
2. ATM (Serine-protein kinase ATM) activates [this gene product] [DIP, HINT, HPRD, HPRD-phos, IntAct, NetworKIN, PhosphoPoint, PhosphoSite, REACH, RLIMS-P, SIGNOR, SPIKE, Sparser, Wang, dbPTM, iPTMnet, phosphoELM; PMID 15314656, 11375976, 18160036, 17570479, 22266654, 26586433, 17717821, 23732473, 17145710]
3. TNKS2 (Poly [ADP-ribose] polymerase tankyrase-2) inhibits [this gene product] [BioGRID, ELM, HINT, HPRD, IntAct, LMPID, Lit-BM-17, SIGNOR; PMID 11454873, 12080061, 22153077, 10988299, 11739745, 11802774, 33961781, 26186194]
4. CDK1 (Cyclin-dependent kinase 1) acts on [this gene product] [PhosphoSite, REACH, RLIMS-P, Sparser, iPTMnet; PMID 21712819, 23997120, 27185864, 22266654]
5. MAPRE1 (Microtubule-associated protein RP/EB family member 1) inhibits [this gene product] [HINT, HPRD, IntAct, Lit-BM-17, SPIKE, Wang; PMID 11701125, 11943150, 17145710]
6. TERB1 (Telomere repeats-binding bouquet formation protein 1) activates [this gene product] [HINT, IntAct, SIGNOR; PMID 29083414, 29083416, 33015044]
7. AKT1 (RAC-alpha serine/threonine-protein kinase) acts on [this gene product] [PhosphoSite, REACH, iPTMnet; PMID 19160102, 29097657]
8. NEK7 (Serine/threonine-protein kinase Nek7) activates [this gene product] [PhosphoSite, REACH, RLIMS-P, SIGNOR, Sparser, iPTMnet; PMID 28216227, 33364979]
9. AURKB (Aurora kinase B) activates [this gene product] [REACH, SIGNOR, Sparser; PMID 29040668]
10. CSNK2A1 (Casein kinase II subunit alpha) activates [this gene product] [PhosphoSite, SIGNOR, iPTMnet; PMID 18347021]
11. NCAPH2 (Condensin-2 complex subunit H2) activates [this gene product] [SIGNOR; PMID 31026066]
12. NSMCE2 (E3 SUMO-protein ligase NSE2) activates [this gene product] [SPIKE; PMID 19308705]
13. PLK1 (Serine/threonine-protein kinase PLK1) activates [this gene product] [HPRD, PhosphoSite, REACH, RLIMS-P, SIGNOR, Wang, iPTMnet, phosphoELM; PMID 18625707]
14. Signalling regulators without a cited paper, each acts on [this gene product]: NEK2 [PhosphoSite]
15. Signalling regulators without a cited paper, each activates [this gene product]: PTK2 [Wang]
16. ATM (Serine-protein kinase ATM) represses transcription of [this gene product] [TRRUST; PMID 17694070]
17. NR3C1 (Glucocorticoid receptor) induces transcription of [this gene product] [ExTRI, NTNU.Curated; PMID 23342266]
18. POU5F1 (POU domain, class 5, transcription factor 1) induces transcription of [this gene product] [ExTRI, NTNU.Curated; PMID 23735977]
19. Transcription factors without a cited paper, each regulates transcription of [this gene product]: FOS, GATA3 [KEGG, PAZAR, DoRothEA confidence D]
20. Phosphorylation at Ser114 by NEK7 [PhosphoSite, REACH, RLIMS-P, SIGNOR, Sparser; PMID 28216227, 33364979]; NEK2 [PhosphoSite]
21. Phosphorylation at Thr122 by CSNK2A1 [PhosphoSite, SIGNOR; PMID 18347021]
22. Phosphorylation at Ser219 by ATM [HPRD, KEA, PhosphoSite, REACH, RLIMS-P, SIGNOR, Sparser, dbPTM, phosphoELM; PMID 11375976, 17570479, 17717821, 22266654]
23. Phosphorylation at Thr273 by AKT1 [PhosphoSite]
24. Phosphorylation at Thr344 by CDK1 [PhosphoSite]
25. Phosphorylation at Thr358 by AKT1 [PhosphoSite]
26. Phosphorylation at Ser367 by ATM [PhosphoSite, REACH, RLIMS-P, Sparser; PMID 22266654, 23732473]
27. Phosphorylation at Thr371 by CDK1 [PhosphoSite, REACH, RLIMS-P, Sparser; PMID 21712819, 22266654, 23997120]
28. Phosphorylation at Ser404 by AURKB [REACH, SIGNOR, Sparser; PMID 29040668]
29. Phosphorylation at Ser435 by PLK1 [HPRD, PhosphoSite, REACH, RLIMS-P, SIGNOR, phosphoELM; PMID 18625707]
30. Binding partners, no direction known: BRAF [SPIKE; PMID 20936779]; CAPNS1 [HPRD, SPIKE; PMID 16169070]; DLG5 [HPRD, SPIKE; PMID 16169070]; FBXO4 [HINT, HPRD, Lit-BM-17, SPIKE; PMID 16275645, 20159592, 20181953, 19487455, 24019069, 24389012, 17145710]; GIT1 [HPRD, SPIKE; PMID 16169070]; JUN [KEGG]; KPNB1 [BioGRID, HPRD; PMID 12135354]; NFATC1 [KEGG]; NFKB1 [KEGG]; NME1 [HINT, HPRD, Lit-BM-17, SPIKE; PMID 11701125, 9480811]; NUB1 [IntAct, Lit-BM-17; PMID 27214791]; PFN2 [HPRD, SPIKE; PMID 16169070]; PINX1 [HINT, InnateDB, IntAct, LMPID, Lit-BM-17, SPIKE; PMID 11701125, 19164295, 27214791, 33961781, 21044950, 18202258, 26186194]; POT1 [HINT, HPRD, SPIKE; PMID 26496610, 33961781, 12768206, 17145710]; SALL1 [HPRD, Lit-BM-17; PMID 11751684]; SH3GL3 [HPRD, SPIKE; PMID 16169070, 16713569]; SMAD9 [HPRD, SPIKE; PMID 15231748]; TBX21 [KEGG]; [this gene product] [HINT, HPRD, Lit-BM-17; PMID 11701125, 19487455, 24895130, 29083414, 29083416, 37624885, 9130722, 9391075, 20811636, 21044950]; TINF2 [HINT, HPRD, IntAct, LMPID, Lit-BM-17, SPIKE; PMID 10581025, 11701125, 15316005, 15383534, 16880378, 17589526, 18202258, 19487455, 26496610, 33961781, 16169070, 21044950, 25416956, 15133513, 15181449, 20811636, 26186194]; UTP14A [HPRD, SPIKE; PMID 16169070]; YWHAG [Lit-BM-17, SPIKE; PMID 20936779, 21044950]; ZBTB16 [HPRD, SPIKE; PMID 16169070]; ZHX1 [HPRD, SPIKE; PMID 16169070, 16713569]

Intercellular roles and location: intracellular

Target: TERF1
Identifier: P54274
Protein name: Telomeric repeat-binding factor 1